Pathway: oxidative phosphorylation
Organism: Oryza sativa subsp. japonica (Rice)

Class: Energy metabolism

Member: Cytochrome c oxidase subunit 1, gene COX1, UniProt P14578, EC 7.1.1.9
  4 Fe(II)-[cytochrome c] + O2 + 8 H(+)(in) => 4 Fe(III)-[cytochrome c] + 2 H2O + 4 H(+)(out) [RHEA:11436]
  Cofactors: heme, Cu cation
  Location: Mitochondrion inner membrane; Multi-pass membrane protein
  Function: Component of the cytochrome c oxidase, the last enzyme in the mitochondrial electron transport chain which drives oxidative phosphorylation. The respiratory chain contains 3 multisubunit complexes succinate dehydrogenase (complex II, CII), ubiquinol-cytochrome c oxidoreductase (cytochrome b-c1 complex, complex III, CIII) and cytochrome c oxidase (complex IV, CIV), that cooperate to transfer electrons derived from NADH and succinate to molecular oxygen, creating an electrochemical gradient over the inner membrane that drives transmembrane transport and the ATP synthase. Cytochrome c oxidase is the component of the respiratory chain that catalyzes the reduction of oxygen to water. Electrons originating from reduced cytochrome c in the intermembrane space (IMS) are transferred via the dinuclear copper A center (CU(A)) of subunit 2 and heme A of subunit 1 to the active site in subunit 1, a binuclear center (BNC) formed by heme A3 and copper B (CU(B)). The BNC reduces molecular oxygen to 2 water molecules using 4 electrons from cytochrome c in the IMS and 4 protons from the mitochondrial matrix.
  Evidence for the pathway: by similarity
